Possible Homo sapiens genes, matched automatically to the figure's text: CTNNB1, EGFR, EGF, TGFBR1, LRP6, SRC, FOXQ1, APC, MTOR, CCND1, TF

Caption: For the interaction between the Wnt/β-catenin and TGF-β pathways, the responsive Smads (Smads 2 and 3) can directly associate with lymphoid enhancer binding factor 1/T cell-specific factor (LEF1/TCF) to synergistically activate target genes [,]; the tumor suppressor Smad4 is negatively regulated by Wnt/GSK3 phosphorylations []; Axin, a core component of the β-catenin destruction complex, may function as an adapter, facilitating Smad3 association with the receptor complex thereby promoting TGF-β signaling []; FOXQ1, a member of the forkhead transcription factor family, can be induced by TGF-β1 and enhance the nuclear translocation of β-catenin []. For interaction between Wnt/β-catenin and EGFR pathways, a synergistic interaction has been found through various mechanisms at different levels. For example, the direct association between β-catenin and EGFR/c-Neu (ErbB1/ErbB2) heterodimers is identified in mammary gland tumors []. In intestinal tumor cells, APC and KRAS act synergistically in enhancing Wnt signaling, tumor formation and progression []. Overexpression of Wnt-1 and Wnt-5a activated EGFR signaling by stimulated EGFR tyrosine phosphorylation, activation of extracellular signal-regulated kinase (ERK)1/2, and matrix metalloproteinase-mediated release of soluble EGFR ligands through Frizzled receptors []. A potent activation of Wnt/β-catenin by EGFR is dependent on ERK MAP kinase-mediated phosphorylation of Wnt co-receptor LRP6 which dramatically increases the cellular response to Wnt. Moreover, EGFR directly phosphorylate β-catenin at Tyr142, which is known to increase cytoplasmic β-catenin concentration via release of β-catenin from membranous cadherin complexes []. The phosphatidylinositol 3-kinase (PI3K)/AKT pathway inactivates GSK3, via direct AKT-mediated phosphorylation to facilitate Wnt signaling pathway []. EGF treatment of human breast cancer cell lines MDA-MB-468 can induce a strong tyrosine phosphorylation of β-catenin, that blocks the interaction between β-catenin and E-cadherin and increases the invasiveness and metastatic potential of cancer cells []. In addition, EGFR/Erk signaling causes upregulation of cyclin D1 and c-Myc, and downregulation of caveolin-1 which in turn enhances β-catenin-TCF/LEF-1 transcriptional activity [–]. For interaction between Wnt/β-catenin and COX-2 pathways, a direct link between two pathways has been found through prostaglandin E2, one of the bioactive products of COX-2, which activates components of the canonical Wnt signaling system via G protein-coupled receptor EP2 and ravious signaling. The G protein α subunits (Gαs) interact with Axin resulting displacement of APC and increase of nuclear β-catenin; Gαs can also activate Akt through PKA; G protein βᵞ subunits (Gβᵞ) interact with PI3K resulting phosphorylation and inactivation of GSK-3β via Akt. In addition, EP2-Gβᵞ can also promote the transactivation of EGFR pathway in colon cancer cells through Src, which activates the proteolytic release of the EGFR ligands amphiregulin (AR) and transforming growth factor-α (TGFα), thereby stimulating the EGFR-signalling network. EP2-Gαs also stimulates expression of COX-2 by activating adenylyl cyclase (AC), resulting in increased cyclic AMP (cAMP) production, protein kinase A (PKA) activation and the phosphorylation of CREB. [,].
Paper: Comparison of Biomarker Expression between Proximal and Distal Colorectal Adenomas: The Tennessee-Indiana Adenoma Recurrence Study. Timothy Su, et al. Mol Carcinog. ;56(2):761-773. PMC5541935, F2
Pathway figure: Comparison of Biomarker Expression between Proximal and Distal Colorectal Adenomas: The Tennessee-Indiana Adenoma Recurrence Study
